Text mining of the figure suggests these Homo sapiens genes: CUX1

Caption: The MEP pathway for the synthesis of isoprenoids is specifically inhibited by FSM. FSM competitively inhibits PfDXR and indirectly inhibits PfIspD. Abbreviations: DOXP, 1-deoxy-D-xylulose 5-phosphate; MEP, 2-C-methylerythritol 4-phosphate; CDP-ME, 4-diphosphocytidyl-2-C-methylerythritol; CDP-MEP, 4-diphosphocytidyl-2-C-methyl-D-erythritol 2-phosphate; MEcPP, 2-C-methyl-D-erythritol 2,4-cyclopyrophosphate; IPP, isopentenyl pyrophosphate; DMAPP, dimethylallyl pyrophosphate; DXR, DOXP reductase; IspD, CDP-ME synthase; IspE, CDP-ME kinase; IspF, MEcPP synthase.
Paper: A sugar phosphatase regulates the methylerythritol phosphate (MEP) pathway in malaria parasites. Ann M. Guggisberg, et al. Nat Commun. 2014;5:4467-4467. PMC4112465, F1
Pathway figure: A sugar phosphatase regulates the methylerythritol phosphate (MEP) pathway in malaria parasites
